MNXR146101: Phosphopentomutase 2 (deoxyribose)

Reaction: 2-deoxy-alpha-D-ribose 1-phosphate (MNXM1108138) = 2-deoxy-D-ribose 5-phosphate (MNXM732594)
Mass and charge balanced.
Compounds:
- 2-deoxy-alpha-D-ribose 1-phosphate (MNXM1108138; chebi:57259), C5H9O7P, charge -2, SMILES O=P([O-])([O-])O[C@@H]1C[C@H](O)[C@@H](CO)O1
- 2-deoxy-D-ribose 5-phosphate (MNXM732594; chebi:62877), C5H9O7P, charge -2, SMILES O=P([O-])([O-])OC[C@H]1OC(O)C[C@@H]1O
EC numbers: 5.4.2.7 (phosphopentomutase)

The same reaction in each source database:
- BiGG PPM2 (Phosphopentomutase 2 (deoxyribose)): 2-Deoxy-D-ribose 5-phosphate = 2-Deoxy-D-ribose 1-phosphate
- KEGG R02749 (2-deoxy-D-ribose 1-phosphate 1,5-phosphomutase): 2-Deoxy-D-ribose 1-phosphate <=> 2-Deoxy-D-ribose 5-phosphate
- MetaCyc D-PPENTOMUT-RXN (D-deoxyribose 1,5-phosphomutase): 2-deoxy-alpha-D-ribose 1-phosphate <=> 2-deoxy-D-ribose 5-phosphate
- Rhea 27658: 2-deoxy-alpha-D-ribose 1-phosphate = 2-deoxy-D-ribose 5-phosphate
- ModelSEED rxn01986 (2-deoxy-D-ribose 1-phosphate 1,5-phosphomutase; 2-Deoxy-D-ribose 1-phosphate 1,5-phosphomutase; R02749; phosphopentomutase (deoxyribose); phosphopentomutase 2 (deoxyribose); phosphopentomutase2-deoxyribose): deoxyribose-1-phosphate = deoxyribose-5-phosphate
- ModelSEED rxn19378 (D-deoxyribose 1,5-phosphomutase; D-PPENTOMUT-RXN.c): deoxyribose-1-phosphate = DEOXY-RIBOSE-5P
- ModelSEED rxn30648 (D-PPENTOMUT-RXN; Phosphopentomutase; reac_268): DEOXY-RIBOSE-1P = DEOXY-RIBOSE-5P
- ModelSEED rxn32641 (Phosphopentomutase; D-PPENTOMUT-RXN; rxn237_p): DEOXY-RIBOSE-1P = DEOXY-RIBOSE-5P
- ModelSEED rxn32644 (Phosphopentomutase; D-PPENTOMUT-RXN; rxn237_v): DEOXY-RIBOSE-1P = DEOXY-RIBOSE-5P
- VMH r0570: 2-Deoxy-D-ribose 1-phosphate => 2-deoxy-D-ribose 5-phosphate(2-)
